Caption: Mechanisms of cardiotoxicity induced by Synthetic Cannabinoids and Synthetic Cathinones. Through the activation of CB1 and MA T/R receptors of the brain, these molecules determine an intense noradrenergic stimulation. The direct action of synthetic cannabinoids on the heart is realized through the activation of the CB1 and CB2 receptors with both cardiotoxic and cardioprotective effects, while it is not clear which signaling pathway is triggered by synthetic cathinones. (Illustrated by Tina Šinigoj ©, 2020). (A higher resolution / colour version of this figure is available in the electronic copy of the article).
Paper: Synthetic Cannabinoids and Cathinones Cardiotoxicity: Facts andPerspectives. Davide Radaelli, et al. Curr Neuropharmacol. 2021 Nov 15;19(11):2038-2048. PMC9185792, F3
Pathway figure: Synthetic Cannabinoids and Cathinones Cardiotoxicity: Facts andPerspectives
